Ap2a1: innate immunity interactions
Curated in InnateDB. Organism: Mus musculus.

Eed physically associates with Ap2a1 (physical association). coimmunoprecipitation, stem cell, embryo, PMID 24457600